Flurpiridaz F 18 (USAN)
KEGG drug D10009
Also called: Flyrcado (TN)

Properties
* Formula: C18H22ClFN2O3
* Exact mass: 367.1328
* Mol weight: 368.83

Efficacy
* Diagnostic aid (PET flow tracer)

Classification
* New drug approvals in the USA [br08319.html] > New molecular entities and new therapeutic biological products
* New drug approvals in the USA, Europe and Japan [br08328.html] > Approval dates by FDA, EMA and PMDA

Comment
* Flurpiridaz F 18 binds to mitochondrial complex I and uses for tracer of PET (positron emission tomography).
* Product: D10009<US>

Cross-references
* CAS: 863887-89-2
* PubChem: 135626730
* LigandBox: D10009
